Relations of Homo sapiens DPY19L2 in Comparative Toxicogenomics Database, through Pathway Commons
Pathway Commons computed the links between genes from records about chemicals. Many just mean that two genes share a chemical or a treatment in the cited papers.

DPY19L2 has its expression controlled by NOG [PMID 27188386].
DPY19L2 is affected by aflatoxin B1 [PMID 27153756]; benzo[a]pyrene [PMID 27901495]; bis(2-ethylhexyl) phthalate [PMID 31163220]; bisphenol A [PMID 31601247]; dorsomorphin [PMID 27188386]; doxorubicin [PMID 29803840]; fulvestrant [PMID 31601247]; methylmercury chloride [PMID 28001369]; nickel atom [PMID 25583101]; temozolomide [PMID 31758290]; trichostatin A [PMID 24935251]; urethane [PMID 28818685]; valproic acid [PMID 23179753, 24383497, 24935251, 26272509, 27188386].